TK1 (Homo sapiens): relations recorded in Comparative Toxicogenomics Database
Gene-to-gene relations here were derived automatically, often by joining two papers through a shared chemical. They need not mean that one gene acts on the other.

TK1 has its state changed by ABCC2 [PMID 22303861, 28454271, 29681089]; AGT [PMID 22303861, 28454271, 29084084]; APEX1 [PMID 17938202]; ATF4 [PMID 17938202]; BDNF [PMID 17172126, 22303861, 28454271]; CAV1 [PMID 18296501, 22303861, 28454271]; CD28 [PMID 14607919, 22303861, 28454271]; CPD [PMID 21688280, 22303861, 28454271]; CPS1 [PMID 14718356, 22303861, 28454271]; CSF1 [PMID 8193360, 22303861, 28454271]; CSF1R [PMID 7884313, 22303861, 28454271]; CSF2 [PMID 8193360, 22303861, 28454271]; CXCL8 [PMID 26091049, 28238931, 32087850]; CYP1A1 [PMID 15720144, 28077981]; CYP1B1 [PMID 15720144, 15958554, 28077981]; CYP2E1 [PMID 18845238, 22303861, 28454271]; DDAH2 [PMID 22303861, 28454271, 32135237]; EDN1 [PMID 11187978, 22303861, 28454271]; ESR1 [PMID 18296501, 22303861, 28454271]; F2 [PMID 8408661, 22244921, 22303861, 28454271]; GCLM [PMID 12975258, 22303861, 28454271]; HLA-DRB1 [PMID 17075829, 22303861, 28454271]; HMOX1 [PMID 20888885, 22303861, 28454271]; HSPA1A [PMID 26091049, 31730894, 32087850]; IFNG [PMID 10205001, 11161985, 11520904, 11529938, 11907163, 12244038 and 12 more].
TK1 has its state changed by IL1A [PMID 16968468, 22303861, 28454271]; IL1B [PMID 7519435, 8903404, 8982730, 9312173, 9576743, 9698594 and 23 more]; IL4 [PMID 12115740, 22303861, 28454271]; IL5 [PMID 18206661, 22303861, 28454271]; INS [PMID 16373398, 22303861, 23504962, 28454271, 28951307]; KNG1 [PMID 10535458, 12672649, 22303861, 28454271]; LEP [PMID 9312173, 22303861, 28454271]; NOS1 [PMID 10206825, 10956627, 17098364, 22303861, 25766886, 28454271]; NOS2 [PMID 8975779, 9288130, 9706149, 9743513, 10188978, 10450786 and 61 more]; NOS3 [PMID 10956627, 11740345, 12677255, 15207323, 15956360, 16344378 and 13 more]; NOX5 [PMID 18556569, 22303861, 28454271]; NQO1 [PMID 17490654, 22303861, 28454271]; OGA; PIK3CA [PMID 22303861, 25601987, 28454271]; POLK [PMID 28077981]; PPARG [PMID 16527820, 22303861, 28454271]; PRKAA1 [PMID 20580385, 22303861, 28454271]; PRL [PMID 21688280, 22303861, 28454271]; PTGS2 [PMID 21300668, 22303861, 28454271]; SLC7A7 [PMID 11544277, 22303861, 28454271]; SOD1 [PMID 12489993, 22303861, 28454271]; SOD2 [PMID 11929863, 20110409, 22303861, 23964924, 28454271]; SRC [PMID 18296501, 22303861, 28454271]; TNF [PMID 12723939, 16492401, 16754782, 16968468, 17026986, 17157857 and 8 more]; XDH [PMID 20888885, 22303861, 28454271].
TK1 is affected by (+)-catechin [PMID 15465739]; 14-Deoxy-11,12-didehydroandrographolide [PMID 22101062]; 17beta-estradiol [PMID 16474171, 18310284, 19167446]; 2,3,7,8-tetrachlorodibenzodioxine [PMID 15667827, 21496263]; 2-methylcholine [PMID 21179406]; 2-palmitoylglycerol [PMID 37199045]; 4-nitroquinoline N-oxide [PMID 28454271, 32087850]; 5-fluorouracil [PMID 15374632, 16557594]; Arsenic Trioxide [PMID 25174355, 25335113]; Copper [PMID 20971185]; Dasatinib [PMID 20579391]; Enterolactone [PMID 19167446]; FR900359 [PMID 37730182]; Flavonoids analog [PMID 15465739]; N-Nitrosopyrrolidine [PMID 32234424]; PhIP [PMID 26091049]; Resveratrol [PMID 19167446]; Tanshinone I [PMID 15849732]; Zinc deficiency [PMID 22171008]; aflatoxin B1 [PMID 20106945, 27153756]; all-trans-retinoic acid [PMID 16054129, 16249480, 16604517]; aristolochic acid A [PMID 33212167]; arsenite(3-) [PMID 23974009]; azathioprine [PMID 22623647]; beauvericin [PMID 32407736].
TK1 is affected by benzo[a]pyrene [PMID 15034205, 19770486, 20064835, 26091049, 32087850]; benzo[a]pyrene diol epoxide I [PMID 28077981]; bicalutamide [PMID 15638997]; bis(2-ethylhexyl) phthalate [PMID 37703926]; bisphenol A [PMID 16474171, 21786754, 25047013, 25181051, 27685785, 29275510 and 5 more]; cadmium atom [PMID 21120746, 21297354, 24376830]; calcitriol [PMID 21592394]; carbamazepine [PMID 24752500]; cisplatin [PMID 27594783]; cobalt dichloride [PMID 19320972, 19376846, 24386269]; copper(II) sulfate [PMID 19549813]; coumestrol [PMID 19167446]; cyclophosphamide [PMID 32087850]; cyclosporin A [PMID 20106945, 21632981, 25562108]; cytarabine [PMID 12893260]; diallyl trisulfide [PMID 34995734]; dibutyl phthalate [PMID 37703926]; diclofenac [PMID 24752500]; doxorubicin [PMID 29803840]; enniatin [PMID 32407736]; enzyme inhibitor [PMID 23301498]; ethanol [PMID 11923581]; ethyl methanesulfonate [PMID 23649840]; floxuridine [PMID 16951200]; formaldehyde [PMID 18045764].
TK1 is affected by genistein [PMID 16474171, 29458080]; geraniol [PMID 15374632]; hydrogen peroxide [PMID 12414654]; imidacloprid [PMID 30103639]; ivermectin [PMID 32959892]; menadione [PMID 12414654, 20044591]; methyl methanesulfonate [PMID 23649840, 32087850]; mitomycin C [PMID 19237551, 28077981, 30103639, 32087850]; nickel atom [PMID 25583101]; niclosamide [PMID 28284560, 36318118]; nitric oxide [PMID 22303861, 28454271]; obeticholic acid [PMID 27939613]; palbociclib [PMID 15542782, 22170262, 22869556]; paracetamol [PMID 22230336]; perfluorooctanoic acid [PMID 36326898]; phenobarbital [PMID 19159669]; phytoestrogen [PMID 18310284]; piroxicam [PMID 21858171]; polychlorobiphenyl [PMID 16474171]; polyphenol [PMID 15465739]; potassium dichromate [PMID 23718831]; progesterone [PMID 16966611, 18070364, 20726854, 21795739]; silicon dioxide [PMID 23806026, 25351596]; sodium arsenite [PMID 20371982, 21297354, 29301061, 34032870]; sulindac sulfide [PMID 16184548].
TK1 is affected by sunitinib [PMID 31533062]; temozolomide [PMID 31758290]; tert-butyl hydroperoxide [PMID 12414654]; testosterone [PMID 21592394]; thapsigargin [PMID 22378314]; titanium dioxide [PMID 23825117]; troglitazone [PMID 19140230]; tunicamycin [PMID 22378314]; urethane [PMID 28818685]; zalcitabine [PMID 14659972]; zidovudine [PMID 8915012, 8941356, 11923581, 20106944, 24292225].